MNXR133342: aldose 1-dehydrogenase (NAD(+))

Reaction: NADH (MNXM10) + D-glucono-1,5-lactone (MNXM1369177) + H(+) (MNXM1) = D-mannose (MNXM1364107) + NAD(+) (MNXM8)
Mass and charge balanced.
EC numbers: 1.1.1.121 (aldose 1-dehydrogenase (NAD(+)))

The same reaction in each source database:
- SABIO-RK 7273: NAD+ + D-Mannose = NADH + H+ + D-Aldonolactone
